# 3-Methyl-1,2-didehydro-2,3-dihydrobotryococcene
KEGG compound C20433
Also called: Showacene

Properties:
- Formula: C31H52
- Exact mass: 424.4069
- Mol weight: 424.74

Reactions:
- S-Adenosyl-L-methionine + C30 Botryococcene <=> S-Adenosyl-L-homocysteine + 3-Methyl-1,2-didehydro-2,3-dihydrobotryococcene (R10195, EC 2.1.1.263)
- S-Adenosyl-L-methionine + 3-Methyl-1,2-didehydro-2,3-dihydrobotryococcene <=> S-Adenosyl-L-homocysteine + 3,20-Dimethyl-1,2,21,22-tetradehydro-2,3,20,21-tetrahydrobotryococcene (R10196, EC 2.1.1.263)

Classification:
- Lipids > PR  Prenol lipids > PR01 Isoprenoids > PR0106 C30 isoprenoids (triterpenes) > PR010603 Botryococcene triterpenoids

Cross-references:
- PubChem: 163312170
